LncRNA PTTG3P played different roles in different stages of NSCLC
The novel lncRNA PTTG3P is downregulated and predicts poor prognosis in non-small cell lung cancer. Hai-Tao Huang, et al. Arch Med Sci. 2020;16(4):931-940. PMC7286322, F4

LncRNA PTTG3P played different roles in different stages of NSCLC. A – The co-expression analysis of PTTG3P in T1 stage and T2 + T3 + T4 stage LUAD. B – The KEGG pathway analysis of PTTG3P in T1 stage and T2 + T3 + T4 stage LUAD

Text mining of the figure suggests these Homo sapiens genes: ESPL1, SLK, CCNE2, CDC20, MYC, SMC3, CDC45, CCNB2, BUB3, USP1, CCNA2, CDC6, CHEK2, FANCI, POLE, MCM2, PRPF40A, UBE2T, LSM6, FANCD2, BRCA1, RFC3, SMNDC1, MSH6, MSH2, SRSF1, NCBP2, EXO1
